Organism: Danio rerio
EC: 3.4.21.-
Specific function: Serine protease with a variety of targets, including extracellular matrix proteins and proteoglycans. Through cleavage of proteoglycans, may release soluble FGF-glycosaminoglycan complexes that promote the range and intensity of FGF signals in the extracellular space. Regulates the availability of insulin-like growth factors (IGFs) by cleaving IGF-binding proteins. Inhibits signaling mediated by TGF-beta family members. Consequently, may regulate many physiological processes. Intracellularly, degrades TSC2, leading to the activation of TSC2 downstream targets (By similarity).
Domains: Kazal_2 (PF07648), IGFBP; (PF00219), PDZ_2 (PF13180)

Associated metabolites:
TGF-beta

Gene Ontology:
Cellular component: cytosol; extracellular region
Molecular function: serine-type endopeptidase activity; insulin-like growth factor binding

References:
PMID 23594743

Protein: Serine protease HTRA1B (gene HTRA1B, UniProt A9JRB3, HMDBP14560); also called High-temperature requirement A serine peptidase 1B